beta-farnesene synthase
Rhea reaction RHEA:27425

Enzyme classification: EC 4.2.3.47, beta-farnesene synthase
Equation: (2E,6E)-farnesyl diphosphate = (E)-beta-farnesene + diphosphate
Participants:
- (2E,6E)-farnesyl diphosphate [2-trans,6-trans-farnesyl diphosphate(3−)]: CHEBI:175763; formula C15H25O7P2, charge -3; SMILES CC(C)=CCC/C(C)=C/CC/C(C)=C/COP(=O)([O-])OP(=O)([O-])[O-]
- (E)-beta-farnesene [trans-β-farnesene]: CHEBI:10418; formula C15H24, charge 0; SMILES C=CC(=C)CC/C=C(\C)CCC=C(C)C
- diphosphate [diphosphate(3−)]: CHEBI:33019; formula HO7P2, charge -3; SMILES O=P([O-])([O-])OP(=O)([O-])O
Reaction SMILES (left to right): CC(C)=CCC/C(C)=C/CC/C(C)=C/COP(=O)([O-])OP(=O)([O-])[O-]>>C=CC(=C)CC/C=C(\C)CCC=C(C)C.O=P([O-])([O-])OP(=O)([O-])O
Status: approved, chemically balanced.
Cross-references: MetaCyc RXN-8422; KEGG R08695
Comment: RHEA:27425 part of RHEA:85707

Enzymes curated in Swiss-Prot (31 proteins, 23 organisms):
- Arabidopsis thaliana (Mouse-ear cress): BS, Alpha-barbatene synthase (Q4KSH9; physiological direction left-to-right; experimental; PMID:15918888)
- Artemisia annua (Sweet wormwood): CASC125, (E)-beta-farnesene synthase (Q9FXY7; experimental; PMID:15896363)
- Botrytis cinerea (Noble rot fungus) (Botryotinia fuckeliana): aba3, Alpha-ionylideneethane synthase aba3 (Q14RS2; physiological direction left-to-right; experimental; PMID:30226766)
- Botrytis cinerea (strain B05.10) (Noble rot fungus) (Botryotinia fuckeliana): aba3, Alpha-ionylideneethane synthase aba3 (A0A384JQC9; physiological direction left-to-right; experimental; PMID:30226766, PMID:39747870)
- Citrus junos (Yuzu) (Citrus ichangensis x Citrus reticulata var. austera): (E)-beta-farnesene synthase (Q94JS8; experimental; PMID:11642326)
- Coffea arabica (Arabian coffee): TPS1, Limonene synthase, chloroplastic (A0A6P6W6H5; physiological direction left-to-right; experimental; PMID:23398891)
- Dictyostelium discoideum (Social amoeba): TPS5, Beta-pinacene synthase (Q54TW4; physiological direction left-to-right; experimental; PMID:27790999); TPS9, Terpene synthase 9 (Q54YE2; physiological direction left-to-right; experimental; PMID:27790999)
- Dictyostelium purpureum (Slime mold): TPS11, Terpene synthase 11 (A0A385AJN0; physiological direction left-to-right; experimental; PMID:30254228); TPS6, Terpene synthase 6 (F0ZDD0; physiological direction left-to-right; experimental; PMID:30254228); TPS2, Terpene synthase 2 (F0ZL92; physiological direction left-to-right; experimental; PMID:30254228)
- Hedychium coronarium (White butterfly ginger-lily): TPS8, Monoterpene synthase 8, chloroplastic (U5PZT6; physiological direction left-to-right; experimental; PMID:25056927)
- Mentha piperita (Peppermint) (Mentha aquatica x Mentha spicata): Beta-farnesene synthase (O48935; experimental; PMID:16083926, PMID:9371761)
- Metarhizium brunneum (strain ARSEF 3297): MBR_03882, (E)-beta farnesene synthase MBR_03882 (A0A0B4G504; physiological direction left-to-right; experimental; PMID:31239482)
- Psilocybe cubensis (Psychedelic mushroom) (Stropharia cubensis): cubC, Sesquiterpene synthase cubC (A0A8H7XP09; physiological direction left-to-right; experimental; PMID:40318115)
- Rutstroemia sp. (strain NJR-2017a WRK4): ABA3, Alpha-ionylideneethane synthase ABA3 (P0DY63; physiological direction left-to-right; experimental; PMID:39747870)
- Solanum habrochaites (Wild tomato) (Lycopersicon hirsutum): TPS14a, Sesquiterpene synthase 14a (G8H5M9; physiological direction left-to-right; experimental; PMID:21818683); TPS17, Terpene synthase 17 (G8H5N0; physiological direction left-to-right; experimental; PMID:21818683); TPS14b, Sesquiterpene synthase 14b (G8H5N1; physiological direction left-to-right; experimental; PMID:21818683)
- Solanum lycopersicum (Tomato) (Lycopersicon esculentum): TPS17, Terpene synthase 17 (G5CV52; physiological direction left-to-right; experimental; PMID:21818683)
- Streptomyces coelicolor (strain ATCC BAA-471 / A3(2) / M145): SCO5223, Bifunctional albaflavenone monooxygenase/terpene synthase (Q9K498; experimental; PMID:19858213)
- Zea diploperennis (Diploperennial teosinte): (E)-beta-farnesene synthase (C7E5V9; experimental; PMID:19646721)
- Zea mays (Maize): TPS10, (E)-beta-farnesene synthase (Q2NM15; physiological direction left-to-right; experimental; PMID:16418295, PMID:19646721, PMID:21607717); TPS5A, Sesquithujene synthase A (Q6JD70; physiological direction left-to-right; experimental; PMID:15075399, PMID:25940560); TPS4, 7-epi-sesquithujene synthase (Q6JD73; physiological direction left-to-right; experimental; PMID:15075399, PMID:25940560); TPS1, Acyclic sesquiterpene synthase (Q84ZW8; physiological direction left-to-right; experimental; PMID:12481088)
- Zea mays subsp. huehuetenangensis (San Antonio Huista teosinte): (E)-beta-farnesene synthase (C7E5V8; experimental; PMID:19646721)
- Zea mays subsp. mexicana (Mexican teosinte): (E)-beta-farnesene synthase (C7E5V7; experimental; PMID:19646721)
- Zea perennis (Perennial teosinte) (Euchlaena perennis): (E)-beta-farnesene synthase (C7E5W0; experimental; PMID:19646721)
- Leptosphaeria maculans (strain JN3 / isolate v23.1.3 / race Av1-4-5-6-7-8) (Blackleg fungus) (Phoma lingam): abl3, Alpha-ionylideneethane synthase abl3 (E5A7E2; physiological direction left-to-right; curator inference; PMID:31034868)
- Pyricularia oryzae (strain Y34) (Rice blast fungus) (Magnaporthe oryzae): ABA3, Alpha-ionylideneethane synthase ABA3 (L7IKV1; physiological direction left-to-right; curator inference; PMID:28469630)

Literature: PMID:15896363, PMID:27790999, PMID:11642326, PMID:30254228, PMID:21818683, PMID:26936952, PMID:38470919, PMID:12481088, PMID:30226766, PMID:39747870
